MNXR122075: RXN-7885.c

Reaction: all-trans-zeaxanthin (MNXM1364630) + 2 O2 (MNXM735438) = 2 (3R)-hydroxy-beta-ionone (MNXM1370186) + 4,9-dimethyldodeca-2,4,6,8,10-pentaenedial (MNXM3179)
Mass and charge balanced.
Compounds:
- all-trans-zeaxanthin (MNXM1364630; chebi:27547), C40H56O2, charge 0, SMILES CC1=C(/C=C/C(C)=C/C=C/C(C)=C/C=C/C=C(C)/C=C/C=C(C)/C=C/C2=C(C)C[C@@H](O)CC2(C)C)C(C)(C)C[C@H](O)C1
- O2 (MNXM735438; chebi:15379), O2, charge 0, SMILES O=O
- (3R)-hydroxy-beta-ionone (MNXM1370186; chebi:53173), C13H20O2, charge 0, SMILES CC(=O)/C=C/C1=C(C)C[C@@H](O)CC1(C)C
- 4,9-dimethyldodeca-2,4,6,8,10-pentaenedial (MNXM3179; chebi:53171), C14H16O2, charge 0, SMILES CC(/C=C/C=O)=C\C=C\C=C(C)\C=C\C=O
EC numbers: 1.13.11.71 (carotenoid-9',10'-cleaving dioxygenase); 1.14.99.-; 1.14.99.n4 (carotenoid 9,10-dioxygenase)

The same reaction in each source database:
- MetaCyc RXN-7885: zeaxanthin + 2 dioxygen => 2 3-hydroxy-beta-ionone + 4,9-dimethyldodeca-2,4,6,8,10-pentaene-1,12-dial
- Rhea 26393: all-trans-zeaxanthin + 2 O2 = 4,9-dimethyldodeca-2,4,6,8,10-pentaenedial + 2 (3R)-hydroxy-beta-ionone
- ModelSEED rxn24498 (RXN-7885.c): 2 O2 + Zeaxanthin = 2 3-hydroxy-9-apo-beta-caroten-9-one + 4,9-dimethyldodeca-2,4,6,8,10-pentaene-1,12-dial
